Csac_2166 regulon
Carboxydothermus hydrogenoformans Z-2901, RegPrecise 3

Biological process: Multidrug resistance; Multidrug efflux
Regulator family: GntR/Others
Regulator locus tag: CHY_0445
Regulog: Csac_2166 - Thermoanaerobacterales
Regulator type: Transcription factor
Size: 4 genes in 1 operons
Method: comparative genomics reconstruction; positions are relative to the first gene's start codon

Regulated operons:
Operon Csac_2166-THA_1503-THA_1502-THA_1501
  Site: ACTGTTATATAATTATATAACAGC at -50 (score 7.1)
  Csac_2166 (CHY_0445): hypothetical protein
  THA_1503 (CHY_0446): Transcriptional regulator, GntR family
  THA_1502 (CHY_0447): ABC transporter, permease protein
  THA_1501 (CHY_0448): ABC transporter, ATP-binding protein
